GAPVD1: pathway-derived functional interactions
Reactome functional interaction network. Organism: Homo sapiens.

GAPVD1 acts on [catalysis, same complex] RAB5A.
GAPVD1 acts on [catalysis] CHM, CHML, GDI1, GDI2, RAB31.
GAPVD1 is functionally linked, without direction, to [same complex, shared input] AAK1, ACTR2, ACTR3, ADRB2, AGFG1, AMPH, AP2A1, AP2A2, AP2B1, AP2M1, AP2S1, APOB, AREG, ARPC1A, ARPC2, ARPC3, ARPC4, ARPC5, ARRB1, ARRB2, AVP, AVPR2, BIN1, BTC, CBL, CD3D, CD3G, CD4, CFTR, CHRM2, CLTA, CLTC, CTTN, DAB2, DNAJC6, DNM2, DVL2, EGF, EGFR, EPGN, EPN1, EPN2, EPS15, EPS15L1, EREG, FNBP1, FNBP1L, FZD4, GAK, GRB2, HBEGF, HGS, HIP1, HIP1R, IGF2R, IL7R, ITSN1, KIAA0319, LDLR, LDLRAP1, LRP2, M6PR, NECAP1, OCRL, PACSIN2, PICALM, REPS1, REPS2, RPS27A, SCARB2, SGIP1, SH3GL2, SH3KBP1, SLC18A3, SLC2A8, SNX9, STAM, STAM2, STON2, SYNJ1, SYNJ2, SYT1, SYT2, SYT9, TF, TFRC, TGFA, TGOLN2, TRIP10, UBA52, UBB, UBC, VAMP2, VAMP3, VAMP4, VAMP7, VAMP8, WASL, WNT5A.